Female pattern alopecia (disorder)
Organism: Homo sapiens
Source: DisGeNet, disease

Members (13):
ABCC2, AR, BRD4, CRH, HR, MTHFR, PARP1, SRD5A2, SUPV3L1, TNFRSF10A, VDR, ZDHHC13, ZFP36